FGD1 (FYVE, RhoGEF and PH domain containing 1)
Signalling relations curated in SPIKE. Organism: Homo sapiens.

- Member of: ARHGEFs (family)